OptFlux repository model iFF708: Beta-alanine metabolism
Organism: an organism that the file does not name
2 reactions.

reaction | equation | compartment | EC | gene rule | PMID
U68_: Aldehyde dehydrogenase, mitochondrial 1 | 4-aminobutanal + NAD(+) => gamma-aminobutyrate + NADH | mitochondria | - | - | -
ALD5_2: Aldehyde dehydrogenase 5, mitochondrial | (S)-lactaldehyde + NAD(+) <=> (S)-lactate + NADH | mitochondria | - | - | -